OptFlux repository model iLC915: Glycolysis / Gluconeogenesis
Organism: Komagataella phaffii GS115
13 reactions and 20 genes.

- 2-Phospho-D-glycerate_C3H7O7P ⇌ 3-Phospho-D-glycerate_C3H7O7P in the cytoplasm. 2-Phospho-D-glycerate 2,3-phosphomutase, encoded by ((PAS_chr3_0826 or PAS_chr1-1_0427) or PAS_chr2-2_0177) or PAS_chr3_0693.
- 3-Phospho-D-glycerate_C3H7O7P + ATP_C10H16N5O13P3 ⇌ ADP_C10H15N5O10P2 + 3-Phospho-D-glyceroyl phosphate_C3H8O10P2 in the cytoplasm. ATP:3-phospho-D-glycerate 1-phosphotransferase, encoded by PAS_chr1-4_0292.
- NAD+_C21H28N7O14P2 + D-Glyceraldehyde 3-phosphate_C3H7O6P + Orthophosphate_H3PO4 ⇌ NADH_C21H29N7O14P2 + 3-Phospho-D-glyceroyl phosphate_C3H8O10P2 + H+_H in the cytoplasm. D-glyceraldehyde-3-phosphate:NAD+ oxidoreductase (phosphorylating), encoded by PAS_chr2-1_0437.
- ADP_C10H15N5O10P2 + Phosphoenolpyruvate_C3H5O6P → Pyruvate_C3H4O3 + ATP_C10H16N5O13P3 in the cytoplasm. ATP:pyruvate 2-O-phosphotransferase, encoded by PAS_chr2-1_0769.
- alpha-D-Glucose_C6H12O6 [extracellular] + ATP_C10H16N5O13P3 [cytoplasm] → alpha-D-Glucose 6-phosphate_C6H13O9P [cytoplasm] + ADP_C10H15N5O10P2 [cytoplasm]. ATP:alpha-D-glucose 6-phosphotransferase, encoded by ((PAS_chr3_1192 or PAS_chr4_0624) or PAS_chr1-4_0447) or PAS_chr1-4_0561.
- alpha-D-Glucose 6-phosphate_C6H13O9P + H2O_H2O → alpha-D-Glucose_C6H12O6 + Orthophosphate_H3PO4 in the cytoplasm. D-Glucose-6-phosphate phosphohydrolase, no gene assigned.
- alpha-D-Glucose_C6H12O6 ⇌ beta-D-Glucose_C6H12O6 in the cytoplasm. D-Glucose 1-epimerase, no gene assigned.
- alpha-D-Glucose 6-phosphate_C6H13O9P ⇌ beta-D-Fructose 6-phosphate_C6H13O9P in the cytoplasm. beta-D-Glucose 6-phosphate ketol-isomerase, encoded by PAS_chr3_0456.
- beta-D-Fructose 6-phosphate_C6H13O9P + ATP_C10H16N5O13P3 → ADP_C10H15N5O10P2 + beta-D-Fructose 1,6-bisphosphate_C6H14O12P2 in the cytoplasm. ATP:D-fructose-6-phosphate 1-phosphotransferase, encoded by (PAS_chr1-4_0047 and PAS_chr2-1_0402) and PAS_chr4_0308.
- H2O_H2O + beta-D-Fructose 1,6-bisphosphate_C6H14O12P2 → Orthophosphate_H3PO4 + beta-D-Fructose 6-phosphate_C6H13O9P in the cytoplasm. beta-D-Fructose 1,6-bisphosphate 1-phosphohydrolase, encoded by PAS_chr3_0868.
- beta-D-Fructose 1,6-bisphosphate_C6H14O12P2 ⇌ D-Glyceraldehyde 3-phosphate_C3H7O6P + Glycerone phosphate_C3H7O6P in the cytoplasm. beta-D-fructose-1,6-bisphosphate D-glyceraldehyde-3-phosphate-lyase, encoded by PAS_chr1-1_0072 or PAS_chr1-1_0319.
- D-Glyceraldehyde 3-phosphate_C3H7O6P ⇌ Glycerone phosphate_C3H7O6P in the cytoplasm. D-glyceraldehyde-3-phosphate aldose-ketose-isomerase, encoded by PAS_chr3_0951.
- 2-Phospho-D-glycerate_C3H7O7P ⇌ H2O_H2O + Phosphoenolpyruvate_C3H5O6P in the cytoplasm. 2-phospho-D-glycerate hydro-lyase (phosphoenolpyruvate-forming), encoded by PAS_chr3_0082.

Genes: PAS_chr3_0868, PAS_chr2-1_0437, PAS_chr3_0951, PAS_chr3_0456, PAS_chr3_0826, PAS_chr1-1_0427, PAS_chr2-2_0177, PAS_chr3_0693, PAS_chr1-4_0292, PAS_chr3_0082, PAS_chr1-1_0072, PAS_chr1-1_0319, PAS_chr2-1_0769, PAS_chr3_1192, PAS_chr4_0624, PAS_chr1-4_0447, PAS_chr1-4_0561, PAS_chr1-4_0047, PAS_chr2-1_0402, PAS_chr4_0308